SPO12 (SGD:S000001195)
GO-CAM causal activity model. Organism: Saccharomyces cerevisiae S288C.

Annotated activities:
- SPO12 acts in positive regulation of exit from mitosis [mutant phenotype: PMID 27418100]
- SPO12 has no recorded molecular function [no data found: GO_REF:0000015]
- SPO12 acts in meiosis I [mutant phenotype: PMID 7021311]
- SPO12 acts in positive regulation of exit from mitosis (happens during mitotic anaphase A) [genetic interaction: PMID 11832211]
- SPO12 acts in negative regulation of protein localization to nucleolus (happens during mitotic anaphase A; input CDC14) [mutant phenotype: PMID 14551257]
Other statements:
- SPO12 (located in nucleolus) [direct assay: PMID 11729145]
- SPO12 (located in nucleus) [direct assay: PMID 10564265]
- SPO12 (located in nucleus) [direct assay: PMID 11729145]